U 73343
Mesocricetus auratus, Comparative Toxicogenomics Database, MeSH C074854

Effects on cell and tissue processes:
- U 73343 affects ATP biosynthetic process, in Pancreas, Insulin-Secreting Cells, Cell Line (PMID 29042286)
- [U 73343 affects ATP biosynthetic process] which affects the abundance of inositol pentaphosphate analog, in Pancreas, Insulin-Secreting Cells, Cell Line (PMID 29042286)
